Transport reactions in Haemonchus contortus (part 2 of 17)
Subsystem of Haecon_GEMv05, a genome-scale metabolic model of Haemonchus contortus. It holds 3575 reactions and 234 genes.

160. Chenodeoxycholic acid 3-sulfate transport via bicarbonate countertransport (MAR12182)
   HCO3- [cytosol] + sulfochenodeoxycholate [extracellular] <=> HCO3- [extracellular] + sulfochenodeoxycholate [cytosol]
   Genes: V3C99_014582
   Evidence: PMID 19131563

161. Coprostanol transport via bicarbonate countertransport (MAR12185)
   HCO3- [cytosol] + Coprostanol [extracellular] <=> HCO3- [extracellular] + Coprostanol [cytosol]
   Genes: V3C99_014582
   Evidence: PMID 25210150, 26579438

162. Deoxycholic acid 3-sulfate transport via bicarbonate countertransport (MAR12196)
   HCO3- [cytosol] + Deoxycholic acid 3-sulfate [extracellular] <=> HCO3- [extracellular] + Deoxycholic acid 3-sulfate [cytosol]
   Genes: V3C99_014582
   Evidence: PMID 19131563

163. Glycocholic acid 3-sulfate transport via bicarbonate countertransport (MAR12235)
   HCO3- [cytosol] + Glycocholic acid 3-sulfate [extracellular] <=> HCO3- [extracellular] + Glycocholic acid 3-sulfate [cytosol]
   Genes: V3C99_014582
   Evidence: PMID 19131563

164. Glycochenodeoxycholic acid 3-sulfate via bicarbonate countertransport (MAR12238)
   HCO3- [cytosol] + Glycochenodeoxycholic acid 3-sulfate [extracellular] <=> HCO3- [extracellular] + Glycochenodeoxycholic acid 3-sulfate [cytosol]
   Genes: V3C99_014582
   Evidence: PMID 19131563

165. Glycodeoxycholic acid 3-sulfate via bicarbonate countertransport (MAR12241)
   HCO3- [cytosol] + Glycodeoxycholic acid 3-sulfate [extracellular] <=> HCO3- [extracellular] + Glycodeoxycholic acid 3-sulfate [cytosol]
   Genes: V3C99_014582
   Evidence: PMID 19131563

166. Glycoursodeoxycholic acid 3-sulfate via bicarbonate countertransport (MAR12244)
   HCO3- [cytosol] + Glycoursodeoxycholic acid 3-sulfate [extracellular] <=> HCO3- [extracellular] + Glycoursodeoxycholic acid 3-sulfate [cytosol]
   Genes: V3C99_014582
   Evidence: PMID 19131563

167. hyocholic acid transport via bicarbonate countertransport (MAR12263)
   HCO3- [cytosol] + Hyocholic acid; gamma-Muricholate [extracellular] <=> HCO3- [extracellular] + Hyocholic acid; gamma-Muricholate [cytosol]
   Genes: V3C99_014582
   Evidence: PMID 25210150, 26579438

168. Isochenodeoxycholic acid transport via bicarbonate countertransport (MAR12267)
   HCO3- [cytosol] + Isochenodeoxycholic acid; 3beta,7alpha-Dihydroxy-5beta-cholanic acid [extracellular] <=> HCO3- [extracellular] + Isochenodeoxycholic acid; 3beta,7alpha-Dihydroxy-5beta-cholanic acid [cytosol]
   Genes: V3C99_014582
   Evidence: PMID 25210150, 26579438

169. Isocholic acid transport via bicarbonate countertransport (MAR12270)
   HCO3- [cytosol] + Isochenodeoxycholic acid; 3beta,7alpha,12alpha-Trihydroxy-5beta-cholanic acid [extracellular] <=> HCO3- [extracellular] + Isochenodeoxycholic acid; 3beta,7alpha,12alpha-Trihydroxy-5beta-cholanic acid [cytosol]
   Genes: V3C99_014582
   Evidence: PMID 25210150, 26579438

170. Lithocholic acid 3-sulfate transport via bicarbonate countertransport (MAR12281)
   HCO3- [cytosol] + Lithocholic acid 3-sulfate [extracellular] <=> HCO3- [extracellular] + Lithocholic acid 3-sulfate [cytosol]
   Genes: V3C99_014582
   Evidence: PMID 19131563

171. Taurocholic acid 3-sulfate transport via bicarbonate countertransport (MAR12285)
   HCO3- [cytosol] + Taurocholic acid 3-sulfate [extracellular] <=> HCO3- [extracellular] + Taurocholic acid 3-sulfate [cytosol]
   Genes: V3C99_014582
   Evidence: PMID 19131563

172. Taurochenodeoxycholic acid 3-sulfate transport via bicarbonate countertransport (MAR12288)
   HCO3- [cytosol] + Taurochenodeoxycholic acid 3-sulfate [extracellular] <=> HCO3- [extracellular] + Taurochenodeoxycholic acid 3-sulfate [cytosol]
   Genes: V3C99_014582
   Evidence: PMID 19131563

173. Taurodeoxycholic acid 3-sulfate transport via bicarbonate countertransport (MAR12292)
   HCO3- [cytosol] + Taurodeoxycholic acid 3-sulfate [extracellular] <=> HCO3- [extracellular] + Taurodeoxycholic acid 3-sulfate [cytosol]
   Genes: V3C99_014582
   Evidence: PMID 19131563

174. taurohyocholic acid transport via bicarbonate countertransport (MAR12295)
   HCO3- [cytosol] + Taurohyocholic acid; N-(3alpha,6alpha,7alpha-Trihydroxy-5beta-cholan-24-oyl)taurine [extracellular] <=> HCO3- [extracellular] + Taurohyocholic acid; N-(3alpha,6alpha,7alpha-Trihydroxy-5beta-cholan-24-oyl)taurine [cytosol]
   Genes: V3C99_014582
   Evidence: PMID 25210150, 26579438

175. Tauroursodeoxycholic acid 3-sulfate transport via bicarbonate countertransport (MAR12298)
   HCO3- [cytosol] + Tauroursodeoxycholic acid 3-sulfate [extracellular] <=> HCO3- [extracellular] + Tauroursodeoxycholic acid 3-sulfate [cytosol]
   Genes: V3C99_014582
   Evidence: PMID 19131563

176. Ursocholic acid transport via bicarbonate countertransport (MAR12301)
   HCO3- [cytosol] + Ursocholic acid; 3alpha,7beta,12alpha-Trihydroxy-5beta-cholan-24-oic acid; 3alpha,7beta,12alpha-Trihydroxy-5beta-cholanic acid; 7beta-Hydroxyisocholic acid; 7-Epicholic acid [extracellular] <=> HCO3- [extracellular] + Ursocholic acid; 3alpha,7beta,12alpha-Trihydroxy-5beta-cholan-24-oic acid; 3alpha,7beta,12alpha-Trihydroxy-5beta-cholanic acid; 7beta-Hydroxyisocholic acid; 7-Epicholic acid [cytosol]
   Genes: V3C99_014582
   Evidence: PMID 25210150, 26579438

177. Ursodeoxycholic acid 3-sulfate transport via bicarbonate countertransport (MAR12304)
   HCO3- [cytosol] + Ursodeoxycholic acid 3-sulfate [extracellular] <=> HCO3- [extracellular] + Ursodeoxycholic acid 3-sulfate [cytosol]
   Genes: V3C99_014582
   Evidence: PMID 19131563

178. Ursodeoxycholic acid transport via bicarbonate countertransport (MAR12306)
   HCO3- [cytosol] + ursodeoxycholate [extracellular] <=> HCO3- [extracellular] + ursodeoxycholate [cytosol]
   Genes: V3C99_014582
   Evidence: PMID 25210150, 26579438

179. Transport of Bile Acid, Ursodeoxycholate, Active Transport (MAR10453)
   ATP [cytosol] + H2O [cytosol] + ursodeoxycholate [cytosol] => ADP [cytosol] + H+ [cytosol] + Pi [cytosol] + ursodeoxycholate [extracellular]
   Genes: V3C99_006669 or V3C99_010198 or V3C99_017265
   Evidence: PMID 19498215

180. Ursodeoxycholic acid transport via sodium cotransport (MAR12307)
   2 Na+ [extracellular] + ursodeoxycholate [extracellular] => 2 Na+ [cytosol] + ursodeoxycholate [cytosol]
   Genes: V3C99_000669 or V3C99_010964
   Evidence: PMID 25210150, 26579438

181. Ursodeoxycholic acid 3-sulfate ABC bile acid transporter (MAR12303)
   ATP [cytosol] + H2O [cytosol] + Ursodeoxycholic acid 3-sulfate [cytosol] => ADP [cytosol] + H+ [cytosol] + Pi [cytosol] + Ursodeoxycholic acid 3-sulfate [extracellular]
   Genes: V3C99_017265
   Evidence: PMID 19131563, 25210150

182. Ursocholic acid ABC bile acid transporter (MAR12300)
   ATP [cytosol] + H2O [cytosol] + Ursocholic acid; 3alpha,7beta,12alpha-Trihydroxy-5beta-cholan-24-oic acid; 3alpha,7beta,12alpha-Trihydroxy-5beta-cholanic acid; 7beta-Hydroxyisocholic acid; 7-Epicholic acid [cytosol] => ADP [cytosol] + H+ [cytosol] + Pi [cytosol] + Ursocholic acid; 3alpha,7beta,12alpha-Trihydroxy-5beta-cholan-24-oic acid; 3alpha,7beta,12alpha-Trihydroxy-5beta-cholanic acid; 7beta-Hydroxyisocholic acid; 7-Epicholic acid [extracellular]
   Genes: V3C99_006669 or V3C99_010198 or V3C99_017265
   Evidence: PMID 25210150, 26579438, 23506869

183. Ursocholic acid transport via sodium cotransport (MAR12302)
   2 Na+ [extracellular] + Ursocholic acid; 3alpha,7beta,12alpha-Trihydroxy-5beta-cholan-24-oic acid; 3alpha,7beta,12alpha-Trihydroxy-5beta-cholanic acid; 7beta-Hydroxyisocholic acid; 7-Epicholic acid [extracellular] => 2 Na+ [cytosol] + Ursocholic acid; 3alpha,7beta,12alpha-Trihydroxy-5beta-cholan-24-oic acid; 3alpha,7beta,12alpha-Trihydroxy-5beta-cholanic acid; 7beta-Hydroxyisocholic acid; 7-Epicholic acid [cytosol]
   Genes: V3C99_000669 or V3C99_010964
   Evidence: PMID 25210150, 26579438

184. Tauroursodeoxycholic acid 3-sulfate ABC bile acid transporter (MAR12297)
   ATP [cytosol] + H2O [cytosol] + Tauroursodeoxycholic acid 3-sulfate [cytosol] => ADP [cytosol] + H+ [cytosol] + Pi [cytosol] + Tauroursodeoxycholic acid 3-sulfate [extracellular]
   Genes: V3C99_017265
   Evidence: PMID 19131563, 25210150

185. taurohyocholic acid ABC bile acid transporter (MAR12294)
   ATP [cytosol] + H2O [cytosol] + Taurohyocholic acid; N-(3alpha,6alpha,7alpha-Trihydroxy-5beta-cholan-24-oyl)taurine [cytosol] => ADP [cytosol] + H+ [cytosol] + Pi [cytosol] + Taurohyocholic acid; N-(3alpha,6alpha,7alpha-Trihydroxy-5beta-cholan-24-oyl)taurine [extracellular]
   Genes: V3C99_006669 or V3C99_010198 or V3C99_017265
   Evidence: PMID 25210150, 26579438

186. taurohyocholic acid transport via sodium cotransport (MAR12296)
   2 Na+ [extracellular] + Taurohyocholic acid; N-(3alpha,6alpha,7alpha-Trihydroxy-5beta-cholan-24-oyl)taurine [extracellular] => 2 Na+ [cytosol] + Taurohyocholic acid; N-(3alpha,6alpha,7alpha-Trihydroxy-5beta-cholan-24-oyl)taurine [cytosol]
   Genes: V3C99_000669 or V3C99_010964
   Evidence: PMID 25210150, 26579438

187. Taurodeoxycholic acid 3-sulfate ABC bile acid transporter (MAR12291)
   ATP [cytosol] + H2O [cytosol] + Taurodeoxycholic acid 3-sulfate [cytosol] => ADP [cytosol] + H+ [cytosol] + Pi [cytosol] + Taurodeoxycholic acid 3-sulfate [extracellular]
   Genes: V3C99_017265
   Evidence: PMID 19131563, 25210150

188. Taurochenodeoxycholic acid 3-sulfate ABC bile acid transporter (MAR12287)
   ATP [cytosol] + H2O [cytosol] + Taurochenodeoxycholic acid 3-sulfate [cytosol] => ADP [cytosol] + H+ [cytosol] + Pi [cytosol] + Taurochenodeoxycholic acid 3-sulfate [extracellular]
   Genes: V3C99_017265
   Evidence: PMID 19131563, 25210150

189. Taurocholic acid 3-sulfate ABC bile acid transporter (MAR12284)
   ATP [cytosol] + H2O [cytosol] + Taurocholic acid 3-sulfate [cytosol] => ADP [cytosol] + H+ [cytosol] + Pi [cytosol] + Taurocholic acid 3-sulfate [extracellular]
   Genes: V3C99_017265
   Evidence: PMID 19131563, 25210150

190. Lithocholic acid 3-sulfate ABC bile acid transporter (MAR12280)
   ATP [cytosol] + H2O [cytosol] + Lithocholic acid 3-sulfate [cytosol] => ADP [cytosol] + H+ [cytosol] + Pi [cytosol] + Lithocholic acid 3-sulfate [extracellular]
   Genes: V3C99_017265
   Evidence: PMID 19131563, 25210150

191. Isocholic acid ABC bile acid transporter (MAR12269)
   ATP [cytosol] + H2O [cytosol] + Isochenodeoxycholic acid; 3beta,7alpha,12alpha-Trihydroxy-5beta-cholanic acid [cytosol] => ADP [cytosol] + H+ [cytosol] + Pi [cytosol] + Isochenodeoxycholic acid; 3beta,7alpha,12alpha-Trihydroxy-5beta-cholanic acid [extracellular]
   Genes: V3C99_006669 or V3C99_010198 or V3C99_017265
   Evidence: PMID 25210150, 26579438, 23506869

192. Isocholic acid transport via sodium cotransport (MAR12271)
   2 Na+ [extracellular] + Isochenodeoxycholic acid; 3beta,7alpha,12alpha-Trihydroxy-5beta-cholanic acid [extracellular] => 2 Na+ [cytosol] + Isochenodeoxycholic acid; 3beta,7alpha,12alpha-Trihydroxy-5beta-cholanic acid [cytosol]
   Genes: V3C99_000669 or V3C99_010964
   Evidence: PMID 25210150, 26579438

193. Isochenodeoxycholic acid ABC bile acid transporter (MAR12266)
   ATP [cytosol] + H2O [cytosol] + Isochenodeoxycholic acid; 3beta,7alpha-Dihydroxy-5beta-cholanic acid [cytosol] => ADP [cytosol] + H+ [cytosol] + Pi [cytosol] + Isochenodeoxycholic acid; 3beta,7alpha-Dihydroxy-5beta-cholanic acid [extracellular]
   Genes: V3C99_006669 or V3C99_010198 or V3C99_017265
   Evidence: PMID 25210150, 26579438, 23506869

194. Isochenodeoxycholic acid transport via sodium cotransport (MAR12268)
   2 Na+ [extracellular] + Isochenodeoxycholic acid; 3beta,7alpha-Dihydroxy-5beta-cholanic acid [extracellular] => 2 Na+ [cytosol] + Isochenodeoxycholic acid; 3beta,7alpha-Dihydroxy-5beta-cholanic acid [cytosol]
   Genes: V3C99_000669 or V3C99_010964
   Evidence: PMID 25210150, 26579438

195. hyocholic acid ABC bile acid transporter (MAR12262)
   ATP [cytosol] + H2O [cytosol] + Hyocholic acid; gamma-Muricholate [cytosol] => ADP [cytosol] + H+ [cytosol] + Pi [cytosol] + Hyocholic acid; gamma-Muricholate [extracellular]
   Genes: V3C99_006669 or V3C99_010198 or V3C99_017265
   Evidence: PMID 25210150, 26579438

196. hyocholic acid transport via sodium cotransport (MAR12264)
   2 Na+ [extracellular] + Hyocholic acid; gamma-Muricholate [extracellular] => 2 Na+ [cytosol] + Hyocholic acid; gamma-Muricholate [cytosol]
   Genes: V3C99_000669 or V3C99_010964
   Evidence: PMID 25210150, 26579438

197. Bile salt transport (hyocholic acid) (MAR12265)
   Hyocholic acid; gamma-Muricholate [cytosol] <=> Hyocholic acid; gamma-Muricholate [endoplasmic reticulum]
   Evidence: PMID 15975683

198. Glycoursodeoxycholic acid 3-sulfate ABC bile acid transporter (MAR12243)
   ATP [cytosol] + H2O [cytosol] + Glycoursodeoxycholic acid 3-sulfate [cytosol] => ADP [cytosol] + H+ [cytosol] + Pi [cytosol] + Glycoursodeoxycholic acid 3-sulfate [extracellular]
   Genes: V3C99_017265
   Evidence: PMID 19131563, 25210150

199. Glycodeoxycholic acid 3-sulfate ABC bile acid transporter (MAR12240)
   ATP [cytosol] + H2O [cytosol] + Glycodeoxycholic acid 3-sulfate [cytosol] => ADP [cytosol] + H+ [cytosol] + Pi [cytosol] + Glycodeoxycholic acid 3-sulfate [extracellular]
   Genes: V3C99_017265
   Evidence: PMID 19131563, 25210150

200. Glycochenodeoxycholic acid 3-sulfate ABC bile acid transporter (MAR12237)
   ATP [cytosol] + H2O [cytosol] + Glycochenodeoxycholic acid 3-sulfate [cytosol] => ADP [cytosol] + H+ [cytosol] + Pi [cytosol] + Glycochenodeoxycholic acid 3-sulfate [extracellular]
   Genes: V3C99_017265
   Evidence: PMID 19131563, 25210150

201. Glycocholic acid 3-sulfate ABC bile acid transporter (MAR12234)
   ATP [cytosol] + H2O [cytosol] + Glycocholic acid 3-sulfate [cytosol] => ADP [cytosol] + H+ [cytosol] + Pi [cytosol] + Glycocholic acid 3-sulfate [extracellular]
   Genes: V3C99_017265
   Evidence: PMID 19131563, 25210150

202. Deoxycholic acid 3-sulfate ABC bile acid transporter (MAR12195)
   ATP [cytosol] + H2O [cytosol] + Deoxycholic acid 3-sulfate [cytosol] => ADP [cytosol] + H+ [cytosol] + Pi [cytosol] + Deoxycholic acid 3-sulfate [extracellular]
   Genes: V3C99_017265
   Evidence: PMID 19131563, 25210150

203. Coprostanol ABC bile acid transporter (MAR12184)
   ATP [cytosol] + H2O [cytosol] + Coprostanol [cytosol] => ADP [cytosol] + H+ [cytosol] + Pi [cytosol] + Coprostanol [extracellular]
   Genes: V3C99_006669 or V3C99_010198 or V3C99_017265
   Evidence: PMID 25210150, 26579438, 23506869

204. Coprostanol transport via sodium cotransport (MAR12186)
   2 Na+ [extracellular] + Coprostanol [extracellular] => 2 Na+ [cytosol] + Coprostanol [cytosol]
   Genes: V3C99_000669 or V3C99_010964
   Evidence: PMID 25210150, 26579438

205. Transport of Bile Acid, Sulfochenodeoxycholate, Active Transport (MAR10454)
   ATP [cytosol] + H2O [cytosol] + sulfochenodeoxycholate [cytosol] => ADP [cytosol] + H+ [cytosol] + Pi [cytosol] + sulfochenodeoxycholate [extracellular]
   Genes: V3C99_017265
   Evidence: PMID 19498215

206. MAR05439
   2 Na+ [extracellular] + sulfochenodeoxycholate [extracellular] => 2 Na+ [cytosol] + sulfochenodeoxycholate [cytosol]
   Genes: V3C99_000669 or V3C99_010964
   Evidence: PMID 11076396, 11819755, 17404808, 6384004

207. Cholic acid 3-sulfate ABC bile acid transporter (MAR12171)
   ATP [cytosol] + H2O [cytosol] + Cholic acid 3-sulfate [cytosol] => ADP [cytosol] + H+ [cytosol] + Pi [cytosol] + Cholic acid 3-sulfate [extracellular]
   Genes: V3C99_017265
   Evidence: PMID 19131563, 25210150

208. 7-Dehydrocholic acid ABC bile acid transporter (MAR12164)
   ATP [cytosol] + H2O [cytosol] + 7-Dehydrocholic acid; 7-Oxodeoxycholic acid; 7oxo-3alpha,12alpha-Dihydroxy-5beta-cholan-24-oic acid [cytosol] => ADP [cytosol] + H+ [cytosol] + Pi [cytosol] + 7-Dehydrocholic acid; 7-Oxodeoxycholic acid; 7oxo-3alpha,12alpha-Dihydroxy-5beta-cholan-24-oic acid [extracellular]
   Genes: V3C99_006669 or V3C99_010198 or V3C99_017265
   Evidence: PMID 25210150, 26579438, 23506869

209. 7-Dehydrocholic acid transport via sodium cotransport (MAR12166)
   2 Na+ [extracellular] + 7-Dehydrocholic acid; 7-Oxodeoxycholic acid; 7oxo-3alpha,12alpha-Dihydroxy-5beta-cholan-24-oic acid [extracellular] => 2 Na+ [cytosol] + 7-Dehydrocholic acid; 7-Oxodeoxycholic acid; 7oxo-3alpha,12alpha-Dihydroxy-5beta-cholan-24-oic acid [cytosol]
   Genes: V3C99_000669 or V3C99_010964
   Evidence: PMID 25210150, 26579438

210. 7-Dehydrochenodeoxycholic acid ABC bile acid transporter (MAR12161)
   ATP [cytosol] + H2O [cytosol] + 7-Dehydrochenodeoxycholic acid; 7oxo-3alpha-hydroxy-5beta-cholan-24-oic acid [cytosol] => ADP [cytosol] + H+ [cytosol] + Pi [cytosol] + 7-Dehydrochenodeoxycholic acid; 7oxo-3alpha-hydroxy-5beta-cholan-24-oic acid [extracellular]
   Genes: V3C99_006669 or V3C99_010198 or V3C99_017265
   Evidence: PMID 25210150, 26579438, 23506869

211. 7-Dehydrochenodeoxycholic acid transport via sodium cotransport (MAR12163)
   2 Na+ [extracellular] + 7-Dehydrochenodeoxycholic acid; 7oxo-3alpha-hydroxy-5beta-cholan-24-oic acid [extracellular] => 2 Na+ [cytosol] + 7-Dehydrochenodeoxycholic acid; 7oxo-3alpha-hydroxy-5beta-cholan-24-oic acid [cytosol]
   Genes: V3C99_000669 or V3C99_010964
   Evidence: PMID 25210150, 26579438

212. 3-dehydro-lithocholic acid ABC bile acid transporter (MAR12157)
   ATP [cytosol] + H2O [cytosol] + 3-dehydro-Lithocholate [cytosol] => ADP [cytosol] + H+ [cytosol] + Pi [cytosol] + 3-dehydro-Lithocholate [extracellular]
   Genes: V3C99_006669 or V3C99_010198 or V3C99_017265
   Evidence: PMID 25210150, 26579438

213. 3-dehydro-lithocholic acid transport via sodium cotransport (MAR12160)
   2 Na+ [extracellular] + 3-dehydro-Lithocholate [extracellular] => 2 Na+ [cytosol] + 3-dehydro-Lithocholate [cytosol]
   Genes: V3C99_000669 or V3C99_010964
   Evidence: PMID 25210150, 26579438

214. 3-dehydro-deoxycholic acid ABC bile acid transporter (MAR12153)
   ATP [cytosol] + H2O [cytosol] + 3-dehydro-Deoxycholate [cytosol] => ADP [cytosol] + H+ [cytosol] + Pi [cytosol] + 3-dehydro-Deoxycholate [extracellular]
   Genes: V3C99_006669 or V3C99_010198 or V3C99_017265
   Evidence: PMID 25210150, 26579438

215. 3-dehydro-deoxycholic acid transport via sodium cotransport (MAR12156)
   2 Na+ [extracellular] + 3-dehydro-Deoxycholate [extracellular] => 2 Na+ [cytosol] + 3-dehydro-Deoxycholate [cytosol]
   Genes: V3C99_000669 or V3C99_010964
   Evidence: PMID 25210150, 26579438

216. 3-Dehydrocholic acid  ABC bile acid transporter (MAR12150)
   ATP [cytosol] + H2O [cytosol] + 3-Dehydrocholic acid; 3oxo-7alpha,12alpha-Dihydroxy-5beta-cholan-24-oic acid [cytosol] => ADP [cytosol] + H+ [cytosol] + Pi [cytosol] + 3-Dehydrocholic acid; 3oxo-7alpha,12alpha-Dihydroxy-5beta-cholan-24-oic acid [extracellular]
   Genes: V3C99_006669 or V3C99_010198 or V3C99_017265
   Evidence: PMID 25210150, 26579438, 23506869

217. 3-Dehydrocholic acid  transport via sodium cotransport (MAR12152)
   2 Na+ [extracellular] + 3-Dehydrocholic acid; 3oxo-7alpha,12alpha-Dihydroxy-5beta-cholan-24-oic acid [extracellular] => 2 Na+ [cytosol] + 3-Dehydrocholic acid; 3oxo-7alpha,12alpha-Dihydroxy-5beta-cholan-24-oic acid [cytosol]
   Genes: V3C99_000669 or V3C99_010964
   Evidence: PMID 25210150, 26579438

218. 3-Dehydrochenodeoxycholic acid ABC bile acid transporter (MAR12147)
   ATP [cytosol] + H2O [cytosol] + 3-Dehydrochenodeoxychollyc acid; 7oxo-3alpha-hydroxy-5beta-cholan-24-oic acid [cytosol] => ADP [cytosol] + H+ [cytosol] + Pi [cytosol] + 3-Dehydrochenodeoxychollyc acid; 7oxo-3alpha-hydroxy-5beta-cholan-24-oic acid [extracellular]
   Genes: V3C99_006669 or V3C99_010198 or V3C99_017265
   Evidence: PMID 25210150, 26579438, 23506869

219. 3-Dehydrochenodeoxycholic acid transport via sodium cotransport (MAR12149)
   2 Na+ [extracellular] + 3-Dehydrochenodeoxychollyc acid; 7oxo-3alpha-hydroxy-5beta-cholan-24-oic acid [extracellular] => 2 Na+ [cytosol] + 3-Dehydrochenodeoxychollyc acid; 7oxo-3alpha-hydroxy-5beta-cholan-24-oic acid [cytosol]
   Genes: V3C99_000669 or V3C99_010964
   Evidence: PMID 25210150, 26579438

220. MAR06055
   thyroxine [cytosol] <=> thyroxine [extracellular]
   Genes: V3C99_001827 or V3C99_014582
   Evidence: PMID 12883891, 12856180, 11023036, 1554704, 18021224, 4553030, 793184, 8725559, 8781017, 12739169

221. MAR06098
   HCO3- [cytosol] + triiodothyronine [extracellular] => HCO3- [extracellular] + triiodothyronine [cytosol]
   Genes: V3C99_001827 or V3C99_014582

222. MAR06797
   triiodothyronine [cytosol] <=> triiodothyronine [endoplasmic reticulum]

223. MAR06101
   HCO3- [cytosol] + prostaglandin E2 [extracellular] => HCO3- [extracellular] + prostaglandin E2 [cytosol]
   Genes: V3C99_001827 or V3C99_014582

224. Transport of Prostaglandin E2, Endoplasmatic Reticulum (MAR11366), EC 6.2.1.2
   prostaglandin E2 [endoplasmic reticulum] <=> prostaglandin E2 [cytosol]

225. Transport of Prostaglandin E2, Mitochondrial (MAR11367)
   prostaglandin E2 [mitochondria] <=> prostaglandin E2 [cytosol]

226. MAR06129
   estrone 3-sulfate [extracellular] + HCO3- [cytosol] => estrone 3-sulfate [cytosol] + HCO3- [extracellular]
   Genes: V3C99_001827 or V3C99_014582

227. MAR07944
   estrone 3-sulfate [cytosol] <=> estrone 3-sulfate [endoplasmic reticulum]

228. MAR06525
   chloride [extracellular] + HCO3- [cytosol] => chloride [cytosol] + HCO3- [extracellular]
   Genes: V3C99_004142 or V3C99_009264 or V3C99_010285 or V3C99_016608 or V3C99_017215 or V3C99_019087

229. MAR06532
   2 chloride [extracellular] + HCO3- [cytosol] => 2 chloride [cytosol] + HCO3- [extracellular]
   Genes: V3C99_004142 or V3C99_004763 or V3C99_009264 or V3C99_010285 or V3C99_017215 or V3C99_019087

230. MAR06534
   chloride [extracellular] + 2 HCO3- [cytosol] => chloride [cytosol] + 2 HCO3- [extracellular]
   Genes: V3C99_004142 or V3C99_009264 or V3C99_010285 or V3C99_017215 or V3C99_019087

231. MAR07651
   estradiol-17beta 3-glucuronide [extracellular] + HCO3- [cytosol] => estradiol-17beta 3-glucuronide [cytosol] + HCO3- [extracellular]
   Genes: V3C99_001827 or V3C99_014582

232. MAR07649
   estradiol-17beta 3-glucuronide [cytosol] <=> estradiol-17beta 3-glucuronide [endoplasmic reticulum]
   Genes: V3C99_001827 or V3C99_014582

233. MAR07902
   2 HCO3- [cytosol] + oxalate [extracellular] => 2 HCO3- [extracellular] + oxalate [cytosol]
   Genes: V3C99_004142 or V3C99_009264 or V3C99_010285 or V3C99_017215 or V3C99_019087

234. MAR06531
   2 chloride [extracellular] + oxalate [cytosol] => 2 chloride [cytosol] + oxalate [extracellular]
   Genes: V3C99_004142 or V3C99_009264 or V3C99_010285 or V3C99_017215 or V3C99_019087

235. MAR08736
   oxalate [cytosol] + 2 sulfate [extracellular] => oxalate [extracellular] + 2 sulfate [cytosol]
   Genes: V3C99_004142 or V3C99_009264 or V3C99_010285 or V3C99_017215 or V3C99_019087

236. MAR01913
   2 ATP [cytosol] + 2 H2O [cytosol] + sulfate [cytosol] => 2 ADP [cytosol] + 2 H+ [cytosol] + 2 Pi [cytosol] + sulfate [extracellular]
   Evidence: PMID 15297262

237. MAR07699
   2 Na+ [extracellular] + sulfate [extracellular] => 2 Na+ [cytosol] + sulfate [cytosol]
   Genes: V3C99_002346 or V3C99_002695 or V3C99_010057

238. MAR06530
   chloride [extracellular] + 2 sulfate [cytosol] => chloride [cytosol] + 2 sulfate [extracellular]
   Genes: V3C99_004142 or V3C99_009264 or V3C99_010285 or V3C99_017215 or V3C99_019087

239. MAR07700
   3 Na+ [extracellular] + sulfate [extracellular] => 3 Na+ [cytosol] + sulfate [cytosol]
   Genes: V3C99_002346 or V3C99_002695 or V3C99_010057

240. MAR07770
   sulfate [cytosol] <=> sulfate [lysosome]

241. MAR09626
   sulfate [endoplasmic reticulum] <=> sulfate [cytosol]

242. Active Transport (MAR02304), EC 4.1.3.6
   ATP [cytosol] + H2O [cytosol] + sulfate [cytosol] => ADP [cytosol] + H+ [cytosol] + Pi [cytosol] + sulfate [extracellular]
   Evidence: PMID 15297262

243. MAR09590
   2 H+ [extracellular] + sulfate [extracellular] => 2 H+ [cytosol] + sulfate [cytosol]
   Genes: V3C99_004142 or V3C99_009264 or V3C99_010285 or V3C99_017215 or V3C99_019087

244. Transport of Methylmalonate, Antiport with Sulphate (MAR10364)
   methylmalonate [cytosol] + sulfate [extracellular] <=> sulfate [cytosol] + methylmalonate [extracellular]
   Evidence: PMID 18213522

245. Transport of Methylmalonate, Antiport with Sulphite (MAR10363)
   methylmalonate [cytosol] + sulfite [extracellular] <=> sulfite [cytosol] + methylmalonate [extracellular]
   Evidence: PMID 18213522

246. Transport of Methylmalonate, Antiport with Thio-Sulphate (MAR10365)
   methylmalonate [cytosol] + thiosulfate [extracellular] <=> thiosulfate [cytosol] + methylmalonate [extracellular]
   Evidence: PMID 18213522

247. Transport of Methylmalonate, Antiport with Phsophate (MAR10366)
   methylmalonate [cytosol] + Pi [extracellular] <=> Pi [cytosol] + methylmalonate [extracellular]
   Evidence: PMID 18213522

248. MAR03951
   Na+ [cytosol] + sulfite [cytosol] <=> Na+ [extracellular] + sulfite [extracellular]

249. sulfite:ferricytochrome-c oxidoreductase (MAR04184), EC 1.8.2.1
   2 ferricytochrome C [mitochondria] + H2O [cytosol] + sulfite [cytosol] => 2 ferrocytochrome C [mitochondria] + 2 H+ [cytosol] + sulfate [cytosol]
   Genes: V3C99_007944
   Evidence: PMID 17459792

250. Mitochondrial Carrier (Mc) Tcdb:2.A.29.7.2 (MAR02406)
   citrate [mitochondria] + oxalate [cytosol] <=> citrate [cytosol] + oxalate [mitochondria]
   Genes: V3C99_000116
   Evidence: PMID 14598172, 16919238, 17173541, 18406340, 8132483

251. MAR04971
   citrate [mitochondria] + PEP [cytosol] <=> citrate [cytosol] + PEP [mitochondria]
   Genes: V3C99_000116
   Evidence: PMID 14598172

252. MAR04972
   citrate [cytosol] + isocitrate [mitochondria] <=> citrate [mitochondria] + isocitrate [cytosol]
   Genes: V3C99_000116
   Evidence: PMID 14598172

253. MAR04964
   citrate [mitochondria] + H+ [mitochondria] + malate [cytosol] => citrate [cytosol] + H+ [cytosol] + malate [mitochondria]
   Genes: V3C99_000116
   Evidence: PMID 14598172, 18406340, 8132483, 16919238, 17173541

254. MAR06276
   cis-aconitate [cytosol] + citrate [mitochondria] <=> cis-aconitate [mitochondria] + citrate [cytosol]
   Genes: V3C99_000116
   Evidence: PMID 14598172

255. MAR06277
   cis-aconitate [cytosol] + isocitrate [mitochondria] <=> cis-aconitate [mitochondria] + isocitrate [cytosol]
   Genes: V3C99_000116
   Evidence: PMID 14598172

256. MAR06298
   cis-aconitate [mitochondria] + PEP [cytosol] <=> cis-aconitate [cytosol] + PEP [mitochondria]
   Genes: V3C99_000116
   Evidence: PMID 14598172

257. MAR06293
   AKG [mitochondria] + cis-aconitate [cytosol] + H+ [cytosol] => AKG [cytosol] + cis-aconitate [mitochondria] + H+ [mitochondria]
   Genes: V3C99_000116
   Evidence: PMID 14598172

258. MAR06014
   AKG [cytosol] + pyruvate [extracellular] <=> AKG [extracellular] + pyruvate [cytosol]
   Genes: V3C99_014960 or V3C99_014962
   Evidence: PMID 12739169

259. MAR04933
   AKG [extracellular] + Na+ [extracellular] => AKG [cytosol] + Na+ [cytosol]
   Genes: V3C99_009828
   Evidence: PMID 11287335, 11327718

260. MAR06022
   acetate [extracellular] + AKG [cytosol] <=> acetate [cytosol] + AKG [extracellular]
   Genes: V3C99_014960 or V3C99_014962
   Evidence: PMID 12739169

261. MAR06001
   acetate [cytosol] + acetoacetate [extracellular] <=> acetate [extracellular] + acetoacetate [cytosol]
   Genes: V3C99_014960 or V3C99_014962
   Evidence: PMID 12739169

262. MAR04934
   acetate [extracellular] + Na+ [extracellular] => acetate [cytosol] + Na+ [cytosol]
   Evidence: PMID 12107270, 12739169, 12829793, 17245649, 18375207, 8476015, 8557697, 9786900

263. MAR06008
   2-hydroxybutyrate [cytosol] + acetate [extracellular] <=> 2-hydroxybutyrate [extracellular] + acetate [cytosol]
   Genes: V3C99_014960 or V3C99_014962
   Evidence: PMID 12739169

264. MAR06006
   2-hydroxybutyrate [cytosol] + acetoacetate [extracellular] <=> 2-hydroxybutyrate [extracellular] + acetoacetate [cytosol]
   Genes: V3C99_014960 or V3C99_014962
   Evidence: PMID 12739169

265. MAR06007
   2-hydroxybutyrate [cytosol] + pyruvate [extracellular] <=> 2-hydroxybutyrate [extracellular] + pyruvate [cytosol]
   Genes: V3C99_014960 or V3C99_014962
   Evidence: PMID 12739169

266. MAR06009
   2-hydroxybutyrate [cytosol] + formate [extracellular] <=> 2-hydroxybutyrate [extracellular] + formate [cytosol]
   Genes: V3C99_014960 or V3C99_014962
   Evidence: PMID 12739169

267. MAR06010
   2-hydroxybutyrate [cytosol] + propanoate [extracellular] <=> 2-hydroxybutyrate [extracellular] + propanoate [cytosol]
   Genes: V3C99_014960 or V3C99_014962
   Evidence: PMID 12739169

268. MAR06011
   2-hydroxybutyrate [cytosol] + L-lactate [extracellular] <=> 2-hydroxybutyrate [extracellular] + L-lactate [cytosol]
   Genes: V3C99_014960 or V3C99_014962
   Evidence: PMID 12739169

269. MAR06012
   2-hydroxybutyrate [cytosol] + butyrate [extracellular] <=> 2-hydroxybutyrate [extracellular] + butyrate [cytosol]
   Genes: V3C99_014960 or V3C99_014962
   Evidence: PMID 12739169

270. MAR06013
   2-hydroxybutyrate [cytosol] + retinoate [extracellular] <=> 2-hydroxybutyrate [extracellular] + retinoate [cytosol]
   Genes: V3C99_014960 or V3C99_014962
   Evidence: PMID 12739169

271. MAR06030
   2-hydroxybutyrate [cytosol] + AKG [extracellular] <=> 2-hydroxybutyrate [extracellular] + AKG [cytosol]
   Genes: V3C99_014960 or V3C99_014962
   Evidence: PMID 12739169

272. MAR06054
   (R)-3-hydroxybutanoate [cytosol] + 2-hydroxybutyrate [extracellular] <=> (R)-3-hydroxybutanoate [extracellular] + 2-hydroxybutyrate [cytosol]
   Genes: V3C99_014960 or V3C99_014962
   Evidence: PMID 12739169

273. MAR05018
   (R)-3-hydroxybutanoate [extracellular] + H+ [extracellular] => (R)-3-hydroxybutanoate [cytosol] + H+ [cytosol]
   Genes: V3C99_014960 or V3C99_014962
   Evidence: PMID 12739169, 18305372

274. MAR06021
   (R)-3-hydroxybutanoate [cytosol] + pyruvate [extracellular] <=> (R)-3-hydroxybutanoate [extracellular] + pyruvate [cytosol]
   Genes: V3C99_014960 or V3C99_014962
   Evidence: PMID 12739169

275. MAR06029
   (R)-3-hydroxybutanoate [cytosol] + AKG [extracellular] <=> (R)-3-hydroxybutanoate [extracellular] + AKG [cytosol]
   Genes: V3C99_014960 or V3C99_014962
   Evidence: PMID 12739169

276. MAR06036
   (R)-3-hydroxybutanoate [cytosol] + acetate [extracellular] <=> (R)-3-hydroxybutanoate [extracellular] + acetate [cytosol]
   Genes: V3C99_014960 or V3C99_014962
   Evidence: PMID 12739169

277. MAR06041
   (R)-3-hydroxybutanoate [cytosol] + formate [extracellular] <=> (R)-3-hydroxybutanoate [extracellular] + formate [cytosol]
   Genes: V3C99_014960 or V3C99_014962
   Evidence: PMID 12739169

278. MAR06045
   (R)-3-hydroxybutanoate [cytosol] + propanoate [extracellular] <=> (R)-3-hydroxybutanoate [extracellular] + propanoate [cytosol]
   Genes: V3C99_014960 or V3C99_014962
   Evidence: PMID 12739169

279. MAR06047
   (R)-3-hydroxybutanoate [cytosol] + acetoacetate [extracellular] <=> (R)-3-hydroxybutanoate [extracellular] + acetoacetate [cytosol]
   Genes: V3C99_014960 or V3C99_014962
   Evidence: PMID 12739169

280. MAR06050
   (R)-3-hydroxybutanoate [cytosol] + L-lactate [extracellular] <=> (R)-3-hydroxybutanoate [extracellular] + L-lactate [cytosol]
   Genes: V3C99_014960 or V3C99_014962
   Evidence: PMID 12739169

281. MAR06052
   (R)-3-hydroxybutanoate [cytosol] + butyrate [extracellular] <=> (R)-3-hydroxybutanoate [extracellular] + butyrate [cytosol]
   Genes: V3C99_014960 or V3C99_014962
   Evidence: PMID 12739169

282. MAR06053
   (R)-3-hydroxybutanoate [cytosol] + retinoate [extracellular] <=> (R)-3-hydroxybutanoate [extracellular] + retinoate [cytosol]
   Genes: V3C99_014960 or V3C99_014962
   Evidence: PMID 12739169

283. MAR06005
   acetoacetate [cytosol] + retinoate [extracellular] <=> acetoacetate [extracellular] + retinoate [cytosol]
   Genes: V3C99_014960 or V3C99_014962
   Evidence: PMID 12739169

284. MAR04976
   acetoacetate [extracellular] + H+ [extracellular] => acetoacetate [cytosol] + H+ [cytosol]
   Genes: V3C99_014960 or V3C99_014962
   Evidence: PMID 12107270, 12739169, 12829793, 17173541, 17245649, 18305372, 18375207, 8476015, 8557697, 9786900

285. MAR06000
   acetoacetate [cytosol] + pyruvate [extracellular] <=> acetoacetate [extracellular] + pyruvate [cytosol]
   Genes: V3C99_014960 or V3C99_014962
   Evidence: PMID 12739169

286. MAR06002
   acetoacetate [cytosol] + formate [extracellular] <=> acetoacetate [extracellular] + formate [cytosol]
   Genes: V3C99_014960 or V3C99_014962
   Evidence: PMID 12739169

287. MAR06003
   acetoacetate [cytosol] + propanoate [extracellular] <=> acetoacetate [extracellular] + propanoate [cytosol]
   Genes: V3C99_014960 or V3C99_014962
   Evidence: PMID 12739169

288. MAR06004
   acetoacetate [extracellular] + L-lactate [cytosol] <=> acetoacetate [cytosol] + L-lactate [extracellular]
   Genes: V3C99_014960 or V3C99_014962
   Evidence: PMID 12739169

289. MAR06025
   acetoacetate [extracellular] + AKG [cytosol] <=> acetoacetate [cytosol] + AKG [extracellular]
   Genes: V3C99_014960 or V3C99_014962
   Evidence: PMID 12739169

290. MAR06046
   acetoacetate [cytosol] + butyrate [extracellular] <=> acetoacetate [extracellular] + butyrate [cytosol]
   Genes: V3C99_014960 or V3C99_014962
   Evidence: PMID 12739169

291. MAR00155
   butyrate [extracellular] <=> butyrate [cytosol]
   Genes: V3C99_005615 or V3C99_008969 or V3C99_009717

292. MAR06019
   butyrate [cytosol] + pyruvate [extracellular] <=> butyrate [extracellular] + pyruvate [cytosol]
   Genes: V3C99_014960 or V3C99_014962
   Evidence: PMID 12739169

293. MAR06027
   AKG [cytosol] + butyrate [extracellular] <=> AKG [extracellular] + butyrate [cytosol]
   Genes: V3C99_014960 or V3C99_014962
   Evidence: PMID 12739169

294. MAR05992
   AKG [extracellular] + 3 Na+ [extracellular] => AKG [cytosol] + 3 Na+ [cytosol]
   Genes: V3C99_002346 or V3C99_002695 or V3C99_010057
   Evidence: PMID 12739168, 12915942

295. MAR06023
   AKG [cytosol] + formate [extracellular] <=> AKG [extracellular] + formate [cytosol]
   Genes: V3C99_014960 or V3C99_014962
   Evidence: PMID 12739169

296. MAR06024
   AKG [cytosol] + propanoate [extracellular] <=> AKG [extracellular] + propanoate [cytosol]
   Genes: V3C99_014960 or V3C99_014962
   Evidence: PMID 12739169

297. MAR06026
   AKG [cytosol] + L-lactate [extracellular] <=> AKG [extracellular] + L-lactate [cytosol]
   Genes: V3C99_014960 or V3C99_014962
   Evidence: PMID 12739169

298. MAR06028
   AKG [cytosol] + retinoate [extracellular] <=> AKG [extracellular] + retinoate [cytosol]
   Genes: V3C99_014960 or V3C99_014962
   Evidence: PMID 12739169

299. Transport of 2-Oxoadipate by Alpha-Ketoglutarate Antiport (MAR09967), EC 3.1.1.4
   2-oxoadipate [cytosol] + AKG [extracellular] <=> AKG [cytosol] + 2-oxoadipate [extracellular]

300. MAR08022
   AKG [cytosol] + L-2-aminoadipate [mitochondria] <=> AKG [mitochondria] + L-2-aminoadipate [cytosol]
   Genes: V3C99_017279

301. MAR04237
   2-oxoadipate [cytosol] + AKG [mitochondria] <=> 2-oxoadipate [mitochondria] + AKG [cytosol]
   Genes: V3C99_017279
   Evidence: PMID 14598172

302. MAR04852
   AKG [cytosol] + malate [mitochondria] <=> AKG [mitochondria] + malate [cytosol]
   Genes: V3C99_012386
   Evidence: PMID 14598172, 17173541, 18406340, 10585886, 4424886, 4441366, 5099217, 8329439

303. MAR06286
   AKG [mitochondria] + citrate [cytosol] + H+ [cytosol] => AKG [cytosol] + citrate [mitochondria] + H+ [mitochondria]
   Genes: V3C99_000116
   Evidence: PMID 14598172

304. MAR07797
   AKG [cytosol] <=> AKG [peroxisome]

305. Mitochondrial Carrier (Mc) Tcdb:2.A.29.7.2 (MAR02303)
   AKG [cytosol] + isocitrate [mitochondria] <=> AKG [mitochondria] + isocitrate [cytosol]
   Genes: V3C99_000116
   Evidence: PMID 14598172, 16919238, 17173541, 18406340, 8132483

306. MAR06289
   AKG [mitochondria] + H+ [cytosol] + isocitrate [cytosol] => AKG [cytosol] + H+ [mitochondria] + isocitrate [mitochondria]
   Genes: V3C99_000116
   Evidence: PMID 14598172

307. Mitochondrial Carrier (Mc) Tcdb:2.A.29.7.2 (MAR02405)
   AKG [cytosol] + citrate [mitochondria] <=> AKG [mitochondria] + citrate [cytosol]
   Genes: V3C99_000116
   Evidence: PMID 14598172, 16919238, 17173541, 18406340, 8132483

308. Mitochondrial Carrier (Mc) Tcdb:2.A.29.7.2 (MAR02416)
   AKG [cytosol] + cis-aconitate [mitochondria] <=> AKG [mitochondria] + cis-aconitate [cytosol]
   Genes: V3C99_000116
   Evidence: PMID 14598172, 16919238, 17173541, 18406340, 8132483

309. MAR06294
   cis-aconitate [cytosol] + H+ [cytosol] + succinate [mitochondria] => cis-aconitate [mitochondria] + H+ [mitochondria] + succinate [cytosol]
   Genes: V3C99_000116
   Evidence: PMID 14598172